Acetylcysteine (part 4 of 23)
Homo sapiens, Comparative Toxicogenomics Database, MeSH D000111

- Acetylcysteine inhibits the reaction [Doxorubicin results in increased expression of CDKN1A protein] (PMID 22927544)
- Acetylcysteine inhibits the reaction [ethylenimine quinone results in increased expression of CDKN1A mRNA] (PMID 8943236)
- Acetylcysteine inhibits the reaction [manumycin results in decreased expression of CDKN1A protein] (PMID 19409983)
- Acetylcysteine inhibits the reaction [Methotrexate results in increased expression of CDKN1A mRNA] (PMID 22183962)
- Acetylcysteine inhibits the reaction [Methylcholanthrene results in increased expression of CDKN1A protein] (PMID 18022818)
- Acetylcysteine inhibits the reaction [Particulate Matter results in increased expression of CDKN1A mRNA] (PMID 35303175)
- Acetylcysteine inhibits the reaction [sodium arsenite results in increased expression of CDKN1A mRNA] (PMID 12208374)
- Acetylcysteine inhibits the reaction [Tetradecanoylphorbol Acetate results in increased expression of CDKN1A protein] (PMID 15978937)
- IL7R mRNA alternative form promotes the reaction [Acetylcysteine inhibits the reaction [Particulate Matter results in increased expression of CDKN1A mRNA]] (PMID 35303175)
- Acetylcysteine inhibits the reaction [Methylcholanthrene results in increased expression of CDKN1B protein] (PMID 18022818)
- Acetylcysteine inhibits the reaction [tomentosin results in increased expression of CDKN1B protein] (PMID 30917517)
- Acetylcysteine inhibits the reaction [Particulate Matter results in increased expression of CDKN2A mRNA] (PMID 35303175)
- Acetylcysteine inhibits the reaction [[Vehicle Emissions results in increased abundance of Particulate Matter] inhibits the reaction [DNMT1 protein binds to CDKN2A promoter]] (PMID 31551408)
- Acetylcysteine inhibits the reaction [[Vehicle Emissions results in increased abundance of Particulate Matter] inhibits the reaction [EZH2 protein binds to CDKN2A promoter]] (PMID 31551408)
- Acetylcysteine inhibits the reaction [[Vehicle Emissions results in increased abundance of Particulate Matter] promotes the reaction [KDM2A protein binds to CDKN2A promoter]] (PMID 31551408)
- Acetylcysteine inhibits the reaction [[Vehicle Emissions results in increased abundance of Particulate Matter] promotes the reaction [TET1 protein binds to CDKN2A promoter]] (PMID 31551408)
- Acetylcysteine inhibits the reaction [[Vehicle Emissions results in increased abundance of Particulate Matter] which results in increased expression of CDKN2A protein] (PMID 31551408)
- IL7R mRNA alternative form promotes the reaction [Acetylcysteine inhibits the reaction [Particulate Matter results in increased expression of CDKN2A mRNA]] (PMID 35303175)
- Acetylcysteine inhibits the reaction [bisphenol A results in increased expression of CEBPA protein] (PMID 35622622)
- Acetylcysteine inhibits the reaction [3-phenoxybenzoic acid inhibits the reaction [Tretinoin results in increased expression of CEBPE mRNA]] (PMID 29945211)
- Acetylcysteine inhibits the reaction [cypermethrin inhibits the reaction [Tretinoin results in increased expression of CEBPE mRNA]] (PMID 29945211)
- Acetylcysteine inhibits the reaction [CSC-3436 results in decreased expression of CFLAR protein] (PMID 34599545)
- Acetylcysteine inhibits the reaction [gingerol results in decreased expression of CFLAR protein] (PMID 25034532)
- Acetylcysteine inhibits the reaction [lactucin results in decreased expression of CFLAR protein] (PMID 34302634)
- Acetylcysteine inhibits the reaction [shogaol promotes the reaction [TNFSF10 protein results in decreased expression of CFLAR protein modified form]] (PMID 25619640)
- Acetylcysteine inhibits the reaction [Ozone results in decreased expression of CFTR mRNA] (PMID 19061877)
- Acetylcysteine inhibits the reaction [Ozone results in decreased expression of CFTR protein] (PMID 19061877)
- Acetylcysteine inhibits the reaction [Acetaminophen results in increased expression of CHEK1 mRNA] (PMID 33971260)
- Acetylcysteine inhibits the reaction [Aristolochic Acids results in increased expression of CHEK2 protein modified form] (PMID 24792323)
- Acetylcysteine inhibits the reaction [dorsomorphin results in increased phosphorylation of CHEK2 protein] (PMID 23274516)
- Acetylcysteine inhibits the reaction [Resveratrol results in increased phosphorylation of CHEK2 protein] (PMID 24933654)
- Acetylcysteine inhibits the reaction [usnic acid results in increased expression of CHEK2 protein] (PMID 31715134)
- Acetylcysteine inhibits the reaction [Arsenic Trioxide results in decreased expression of CLDN1 protein] (PMID 28115242)
- Acetylcysteine inhibits the reaction [Particulate Matter results in decreased expression of CLDN1 protein] (PMID 29235125, 32687961)
- Acetylcysteine inhibits the reaction [9,10-phenanthrenequinone results in decreased expression of and affects the localization of CLDN5 protein] (PMID 34391839)
- Acetylcysteine inhibits the reaction [9,10-phenanthrenequinone results in decreased expression of CLDN5 mRNA] (PMID 34391839)
- Acetylcysteine inhibits the reaction [Arsenic Trioxide results in decreased expression of CLDN5 protein] (PMID 28115242)
- Acetylcysteine inhibits the reaction [elesclomol results in increased expression of CLK1 mRNA] (PMID 18723479)
- Acetylcysteine promotes the reaction [Chlorine results in increased expression of CLU protein] (PMID 35065218)
- Acetylcysteine inhibits the reaction [Cadmium Chloride results in decreased expression of CNTF protein] (PMID 26138014)
- Acetylcysteine inhibits the reaction [Mercuric Chloride inhibits the reaction [CNTF protein results in increased phosphorylation of STAT1 protein]] (PMID 16896058)
- Acetylcysteine inhibits the reaction [Mercuric Chloride inhibits the reaction [CNTF protein results in increased phosphorylation of STAT3 protein]] (PMID 16896058)
- Acetylcysteine inhibits the reaction [cobaltous chloride results in decreased expression of COL18A1 mRNA] (PMID 13679210)
- Acetylcysteine inhibits the reaction [cobaltous chloride results in decreased expression of COL18A1 protein] (PMID 13679210)
- Acetylcysteine promotes the reaction [[Cadmium Chloride results in increased abundance of Cadmium] which results in decreased expression of COQ10B protein] (PMID 35413622)
- Acetylcysteine inhibits the reaction [[mono-(2-ethylhexyl)phthalate co-treated with Carbonyl Cyanide m-Chlorophenyl Hydrazone] results in increased degradation of COX4I1 protein] (PMID 33161305)
- Acetylcysteine inhibits the reaction [4-biphenylamine results in increased expression of CREB1 protein] (PMID 32433928)
- Acetylcysteine inhibits the reaction [Acetaminophen results in increased expression of CRY1 mRNA] (PMID 33971260)
- Acetylcysteine promotes the reaction [FMR1 5' UTR mutant form results in decreased activity of CS protein] (PMID 27385396)
- Acetylcysteine inhibits the reaction [Cadmium Chloride results in increased expression of and results in increased secretion of CSF2 protein] (PMID 26138014)
- Acetylcysteine inhibits the reaction [Particulate Matter analog results in increased secretion of CSF2 protein] (PMID 10645887)
- Acetylcysteine inhibits the reaction [Particulate Matter results in increased expression of CSF2 mRNA] (PMID 29753051)
- Acetylcysteine inhibits the reaction [Particulate Matter results in increased secretion of CSF2 protein] (PMID 10645887, 19460412)
- Acetylcysteine inhibits the reaction [Vehicle Emissions analog results in increased secretion of CSF2 protein] (PMID 10645887)
- Acetylcysteine inhibits the reaction [Vehicle Emissions results in increased secretion of CSF2 protein] (PMID 10645887)
- Acetylcysteine inhibits the reaction [3-phenoxybenzoic acid inhibits the reaction [Tretinoin results in increased expression of CSF3R mRNA]] (PMID 29945211)
- Acetylcysteine inhibits the reaction [cypermethrin inhibits the reaction [Tretinoin results in increased expression of CSF3R mRNA]] (PMID 29945211)
- Acetylcysteine inhibits the reaction [27-hydroxycholesterol inhibits the reaction [GSK3B protein binds to CTNNB1 protein]] (PMID 33131013)
- Acetylcysteine inhibits the reaction [27-hydroxycholesterol inhibits the reaction [YWHAH protein binds to CTNNB1 protein]] (PMID 33131013)
- Acetylcysteine inhibits the reaction [27-hydroxycholesterol results in increased expression of and results in increased activity of CTNNB1 protein] (PMID 33131013)
- Acetylcysteine inhibits the reaction [4-(N-methyl-N-nitrosamino)-1-(3-pyridyl)-1-butanone results in increased expression of and affects the localization of CTNNB1 protein] (PMID 28321046)
- Acetylcysteine inhibits the reaction [DDT results in increased expression of and results in decreased phosphorylation of CTNNB1 protein] (PMID 24968063)
- Acetylcysteine inhibits the reaction [NCX 4040 results in increased cleavage of CTNNB1 protein] (PMID 16282376)
- Acetylcysteine inhibits the reaction [quinocetone results in decreased expression of CTNNB1 protein] (PMID 28343033)
- Acetylcysteine inhibits the reaction [sodium arsenite results in increased expression of CTNNB1 protein] (PMID 24961358)
- Acetylcysteine inhibits the reaction [plumbagin results in decreased activity of CTRL protein] (PMID 31276663)
- [Acetylcysteine co-treated with 1,12-benzoperylene] results in increased expression of CTSB protein (PMID 39701484)
- [Acetylcysteine co-treated with Chloroquine] results in increased expression of CTSB protein (PMID 39701484)
- Acetylcysteine inhibits the reaction [3-monochloropropane-1, 2 diol ester results in increased secretion of CTSB protein] (PMID 38408632)
- Acetylcysteine inhibits the reaction [Arsenic Trioxide results in increased expression of CTSB mRNA] (PMID 29307831)
- Acetylcysteine inhibits the reaction [[Cadmium Chloride results in increased abundance of Cadmium] which results in increased expression of CTSB mRNA] (PMID 31319114)
- Acetylcysteine inhibits the reaction [4-hydroxy-2-nonenal results in increased expression of CTSD mRNA] (PMID 35550146)
- Acetylcysteine inhibits the reaction [Berberine results in decreased cleavage of CTSL protein] (PMID 36070022)
- Acetylcysteine inhibits the reaction [Cadmium Chloride results in increased secretion of CXCL12 protein] (PMID 26138014)
- Acetylcysteine inhibits the reaction [Arsenic Trioxide results in increased expression of CXCL2 mRNA] (PMID 19350554)
- Acetylcysteine inhibits the reaction [Vanadates results in increased expression of CXCL2 mRNA] (PMID 10718115)
- Acetylcysteine inhibits the reaction [Cadmium Chloride results in increased expression of and results in increased secretion of CXCL6 protein] (PMID 26138014)
- Acetylcysteine inhibits the reaction [2,2',4,4'-tetrabromodiphenyl ether results in increased expression of CXCL8 mRNA] (PMID 31622892)
- Acetylcysteine inhibits the reaction [2,2',4,4'-tetrabromodiphenyl ether results in increased expression of CXCL8 protein] (PMID 31622892)
- Acetylcysteine inhibits the reaction [acetylleucyl-leucyl-norleucinal results in increased expression of CXCL8 mRNA] (PMID 12208513)
- Acetylcysteine inhibits the reaction [[Air Pollutants results in increased abundance of Particulate Matter] which results in increased expression of CXCL8 mRNA] (PMID 29731195)
- Acetylcysteine inhibits the reaction [Anthralin results in increased expression of CXCL8 protein] (PMID 9628260)
- Acetylcysteine inhibits the reaction [[Antimycin A co-treated with IL1B protein] results in increased expression of CXCL8 protein] (PMID 22549761)
- Acetylcysteine inhibits the reaction [Arsenic Trioxide promotes the reaction [lipopolysaccharide, E coli O55-B5 results in increased expression of CXCL8 mRNA]] (PMID 21777978)
- Acetylcysteine inhibits the reaction [Asbestos, Crocidolite results in increased secretion of CXCL8 protein] (PMID 10022265)
- Acetylcysteine inhibits the reaction [Benzene results in increased expression of CXCL8 mRNA] (PMID 11306435)
- Acetylcysteine inhibits the reaction [Benzo(a)pyrene results in increased expression of CXCL8] (PMID 21316925)
- Acetylcysteine inhibits the reaction [Benzo(a)pyrene results in increased expression of CXCL8 mRNA] (PMID 11306435)
- Acetylcysteine inhibits the reaction [benzyloxycarbonylleucyl-leucyl-leucine aldehyde results in increased expression of CXCL8 mRNA] (PMID 12208513)
- Acetylcysteine inhibits the reaction [cadmium acetate results in increased secretion of CXCL8 protein] (PMID 27427241)
- Acetylcysteine inhibits the reaction [Cadmium Chloride results in increased expression of CXCL8 protein] (PMID 9707512)
- Acetylcysteine inhibits the reaction [Cadmium results in increased expression of CXCL8 protein] (PMID 8123758)
- Acetylcysteine inhibits the reaction [Chlorine results in decreased secretion of CXCL8 protein] (PMID 35065218)
- Acetylcysteine inhibits the reaction [Chloroquine results in increased expression of CXCL8 mRNA] (PMID 15139008)
- Acetylcysteine inhibits the reaction [citral results in increased expression of CXCL8 mRNA] (PMID 21920952)
- Acetylcysteine inhibits the reaction [cobaltous chloride results in increased secretion of CXCL8 protein] (PMID 21533553, 21779360)
- Acetylcysteine inhibits the reaction [Dinitrochlorobenzene results in increased secretion of CXCL8 protein] (PMID 20457211)
- Acetylcysteine inhibits the reaction [ethylenediamine results in increased expression of CXCL8 mRNA] (PMID 21920952)
- Acetylcysteine inhibits the reaction [Ethylmercuric Chloride results in increased secretion of CXCL8 protein] (PMID 20457211)
- Acetylcysteine inhibits the reaction [Eugenol results in increased expression of CXCL8 mRNA] (PMID 21920952)
- Acetylcysteine inhibits the reaction [Hydrogen Peroxide results in increased expression of CXCL8 protein] (PMID 9707512)
- Acetylcysteine inhibits the reaction [IL1B protein results in increased expression of CXCL8 mRNA] (PMID 27393034)
- Acetylcysteine inhibits the reaction [lactacystin results in increased expression of CXCL8 mRNA] (PMID 12208513)
- Acetylcysteine inhibits the reaction [methylmercuric chloride results in increased expression of CXCL8 mRNA] (PMID 27917510)
- Acetylcysteine inhibits the reaction [MG 262 results in increased expression of CXCL8 mRNA] (PMID 12208513)
- Acetylcysteine inhibits the reaction [nickel sulfate results in increased expression of CXCL8 mRNA] (PMID 21920952)
- Acetylcysteine inhibits the reaction [Nicotine results in increased expression of CXCL8 mRNA] (PMID 34890707)
- Acetylcysteine inhibits the reaction [Nicotine results in increased secretion of CXCL8 protein] (PMID 34890707)
- Acetylcysteine inhibits the reaction [[Oligomycins co-treated with IL1B protein] results in increased expression of CXCL8 protein] (PMID 22549761)
- Acetylcysteine inhibits the reaction [Paraquat results in increased expression of CXCL8] (PMID 8123758)
- Acetylcysteine inhibits the reaction [Particulate Matter results in increased expression of and results in increased secretion of CXCL8 protein] (PMID 29227181)
- Acetylcysteine inhibits the reaction [Particulate Matter results in increased expression of CXCL8 mRNA] (PMID 10202011, 26160521, 32687961)
- Acetylcysteine inhibits the reaction [Particulate Matter results in increased expression of CXCL8 protein] (PMID 17922515, 22867088, 26303504)
- Acetylcysteine inhibits the reaction [sodium arsenite results in increased expression of CXCL8 mRNA] (PMID 24570342)
- Acetylcysteine inhibits the reaction [sodium arsenite results in increased secretion of CXCL8 protein] (PMID 27427241)
- Acetylcysteine inhibits the reaction [Thimerosal results in increased secretion of CXCL8 protein] (PMID 20457211)
- Acetylcysteine inhibits the reaction [Tobacco Smoke Pollution results in increased expression of CXCL8 mRNA] (PMID 33146789)
- Acetylcysteine inhibits the reaction [vanadium pentoxide results in increased expression of CXCL8 protein] (PMID 9707512)
- Acetylcysteine inhibits the reaction [Vehicle Emissions results in increased expression of CXCL8 mRNA] (PMID 10202011, 11306435, 26160521)
- Acetylcysteine inhibits the reaction [Vehicle Emissions results in increased expression of CXCL8 protein] (PMID 16076765, 17922515, 22867088)
- Acetylcysteine inhibits the reaction [Vehicle Emissions results in increased secretion of CXCL8 mRNA] (PMID 10696066)
- Acetylcysteine inhibits the reaction [Vehicle Emissions results in increased secretion of CXCL8 protein] (PMID 10696066)
- Acetylcysteine inhibits the reaction [zinc chloride results in increased secretion of CXCL8 protein] (PMID 27427241)
- Acetylcysteine inhibits the reaction [dimethoxycurcumin affects the localization of CYCS protein] (PMID 21221209)
- Acetylcysteine inhibits the reaction [hydroquinone results in increased expression of CYCS protein] (PMID 35123993)
- Acetylcysteine inhibits the reaction [Methylmercury Compounds results in increased expression of CYCS protein] (PMID 35396826)
- Acetylcysteine inhibits the reaction [naringin results in decreased expression of CYCS protein] (PMID 39056589)
- Acetylcysteine inhibits the reaction [Polystyrenes analog results in increased expression of CYCS protein] (PMID 37084995)
- Acetylcysteine inhibits the reaction [sodium arsenite affects the localization of CYCS protein] (PMID 19536524)
- Acetylcysteine inhibits the reaction [surfactin peptide affects the localization of CYCS protein] (PMID 19954742)
- Acetylcysteine inhibits the reaction [TNFSF10 protein affects the localization of CYCS protein] (PMID 23711929)
- Acetylcysteine inhibits the reaction [anacetrapib results in increased expression of CYP11B1 mRNA] (PMID 25617244)
- Acetylcysteine inhibits the reaction [dalcetrapib results in increased expression of CYP11B1 mRNA] (PMID 25617244)
- Acetylcysteine inhibits the reaction [torcetrapib results in increased expression of CYP11B1 mRNA] (PMID 25617244)
- Acetylcysteine inhibits the reaction [anacetrapib results in increased expression of CYP11B2 mRNA] (PMID 25617244)
- Acetylcysteine inhibits the reaction [dalcetrapib results in increased expression of CYP11B2 mRNA] (PMID 25617244)
- Acetylcysteine inhibits the reaction [torcetrapib results in increased expression of CYP11B2 mRNA] (PMID 25617244)
- Acetylcysteine inhibits the reaction [bisphenol A results in decreased expression of CYP19A1 mRNA] (PMID 37944787)
- Acetylcysteine inhibits the reaction [bisphenol S results in decreased expression of CYP19A1 mRNA] (PMID 37944787)
- Acetylcysteine affects the reaction [Curcumin affects the reaction [6-formylindolo(3,2-b)carbazole results in increased activity of CYP1A1 protein]] (PMID 27041069)
- Acetylcysteine inhibits the reaction [1-(4-chlorophenyl)-benzo-2,5-quinone results in increased expression of CYP1A1 mRNA] (PMID 25668756)
- Acetylcysteine inhibits the reaction [2-methyl-2H-pyrazole-3-carboxylic acid (2-methyl-4-o-tolylazophenyl)amide inhibits the reaction [6-formylindolo(3,2-b)carbazole results in increased activity of CYP1A1 protein]] (PMID 30793600)
- Acetylcysteine inhibits the reaction [hydroquinone results in increased expression of CYP1A1 protein] (PMID 35123993)
- Acetylcysteine inhibits the reaction [Nicotine results in increased expression of CYP1A1 mRNA] (PMID 34171359)
- Acetylcysteine inhibits the reaction [Nicotine results in increased expression of CYP1A1 protein] (PMID 34171359)
- Acetylcysteine inhibits the reaction [Particulate Matter results in increased expression of CYP1A1 mRNA] (PMID 20801209, 29753051)
- Acetylcysteine inhibits the reaction [sodium arsenite inhibits the reaction [6-formylindolo(3,2-b)carbazole results in increased expression of CYP1A1 mRNA]] (PMID 26535918)
- Acetylcysteine inhibits the reaction [sodium arsenite results in increased expression of CYP1A1 mRNA] (PMID 19033395)
- Acetylcysteine inhibits the reaction [Tetrachlorodibenzodioxin results in increased expression of CYP1A1 mRNA] (PMID 15044633)
- [Acetylcysteine inhibits the reaction [Tetrachlorodibenzodioxin results in increased expression of CYP1A1 mRNA]] which results in decreased expression of NQO1 mRNA (PMID 15044633)
- Acetylcysteine promotes the reaction [Particulate Matter results in increased expression of CYP1A1 mRNA] (PMID 21703343)
- Acetylcysteine inhibits the reaction [flutriafol results in increased expression of CYP1A2 mRNA] (PMID 34200939)
- [CYP1A2 protein co-treated with Acetylcysteine] results in increased metabolism of Emodin metabolite (PMID 27989148)
- Acetylcysteine promotes the reaction [Particulate Matter results in increased expression of CYP1B1 mRNA] (PMID 21703343)
- Acetylcysteine inhibits the reaction [flutriafol results in increased expression of CYP2C19 mRNA] (PMID 34200939)
- [CYP2C19 protein co-treated with Acetylcysteine] results in increased metabolism of Emodin metabolite (PMID 27989148)
- Acetylcysteine affects the reaction [CYP2C9 protein results in increased hydroxylation of bromfenac] (PMID 31815452)
- Acetylcysteine inhibits the reaction [flutriafol results in increased expression of CYP2C9 mRNA] (PMID 34200939)
- Acetylcysteine inhibits the reaction [Ethanol results in increased expression of CYP2E1 mRNA] (PMID 35713687)
- Acetylcysteine inhibits the reaction [flutriafol results in increased expression of CYP2E1 mRNA] (PMID 34200939)
- Acetylcysteine inhibits the reaction [[CYP3A4 protein co-treated with neferine] results in decreased abundance of Glutathione] (PMID 25451576)
- Acetylcysteine inhibits the reaction [flutriafol results in increased expression of CYP3A4 mRNA] (PMID 34200939)
- [CYP3A4 protein co-treated with Acetylcysteine] results in increased metabolism of Emodin metabolite (PMID 27989148)
- Acetylcysteine promotes the reaction [Bezafibrate results in increased expression of CYP4A11 mRNA] (PMID 19647067)
- Acetylcysteine inhibits the reaction [flutriafol results in increased expression of CYP51A1 mRNA] (PMID 34200939)
- 4-phenylbutyric acid promotes the reaction [Acetylcysteine inhibits the reaction [tris(1,3-dichloro-2-propyl)phosphate results in increased expression of DDIT3 protein]] (PMID 27816613)
- Acetylcysteine inhibits the reaction [2,3,5-trichloro-6-phenyl-(1,4)benzoquinone results in increased expression of DDIT3 protein] (PMID 25950987)
- Acetylcysteine inhibits the reaction [(3R)-((2,3-dihydro-5-methyl-3-((4-morpholinyl)methyl)pyrrolo-(1,2,3-de)-1,4-benzoxazin-6-yl)(1-naphthalenyl))methanone results in increased expression of DDIT3 mRNA] (PMID 30502353)
- Acetylcysteine inhibits the reaction [(4-methyl-1-naphthyl)-(1-pentylindol-3-yl)methanone results in increased expression of DDIT3 mRNA] (PMID 30502353)
- Acetylcysteine inhibits the reaction [Acrylamide results in increased expression of DDIT3 mRNA] (PMID 27634458)
- Acetylcysteine inhibits the reaction [Arsenic Trioxide promotes the reaction [Resveratrol results in increased expression of DDIT3 protein]] (PMID 26772155)
- Acetylcysteine inhibits the reaction [Arsenic Trioxide results in increased expression of DDIT3 protein] (PMID 26772155)
- Acetylcysteine inhibits the reaction [Benomyl results in increased expression of DDIT3 protein] (PMID 27784618)
- Acetylcysteine inhibits the reaction [bisphenol A results in increased expression of DDIT3 protein] (PMID 35622622)
- Acetylcysteine inhibits the reaction [[Cadmium Chloride results in increased abundance of Cadmium] which results in increased expression of DDIT3 protein] (PMID 37300854)
- Acetylcysteine inhibits the reaction [Cadmium results in increased expression of DDIT3] (PMID 23339468)
- Acetylcysteine inhibits the reaction [celastrol methyl ester results in increased phosphorylation of DDIT3 protein] (PMID 38848824)
- Acetylcysteine inhibits the reaction [CSC-3436 results in increased expression of DDIT3 protein] (PMID 34599545)
- Acetylcysteine inhibits the reaction [Curcumin results in increased expression of DDIT3 mRNA] (PMID 17171638)
- Acetylcysteine inhibits the reaction [discretamine results in increased expression of DDIT3 protein] (PMID 32590070)
- Acetylcysteine inhibits the reaction [Ethacrynic Acid results in increased expression of DDIT3 mRNA] (PMID 25817893)
- Acetylcysteine inhibits the reaction [Ethylmercury Compounds results in increased expression of DDIT3 mRNA] (PMID 27511942)
- Acetylcysteine inhibits the reaction [fangchinoline results in increased expression of DDIT3 protein] (PMID 28754437)
- Acetylcysteine inhibits the reaction [Glucose results in increased expression of DDIT3 protein] (PMID 39579577)
- Acetylcysteine inhibits the reaction [hesperetin results in increased expression of DDIT3 protein] (PMID 37487865)
- Acetylcysteine inhibits the reaction [ilimaquinone results in increased expression of DDIT3 mRNA] (PMID 24930757)
- Acetylcysteine inhibits the reaction [plumbagin results in increased expression of DDIT3 protein] (PMID 31276663)
- Acetylcysteine inhibits the reaction [pterostilbene results in increased expression of DDIT3 protein] (PMID 25341683)
- Acetylcysteine inhibits the reaction [Quercetin results in increased expression of DDIT3 protein] (PMID 24612139)
- Acetylcysteine inhibits the reaction [raspberry ketone results in increased expression of DDIT3 mRNA] (PMID 26867644)
- Acetylcysteine inhibits the reaction [Resveratrol promotes the reaction [Arsenic Trioxide results in increased expression of DDIT3 protein]] (PMID 26772155)
- Acetylcysteine inhibits the reaction [Resveratrol results in increased expression of DDIT3 protein] (PMID 26772155)
- Acetylcysteine inhibits the reaction [rhododendrol results in increased expression of DDIT3 mRNA] (PMID 26867644)
- Acetylcysteine inhibits the reaction [scutebarbatine A results in increased expression of DDIT3 protein] (PMID 37072049)
- Acetylcysteine inhibits the reaction [shogaol results in increased expression of DDIT3 mRNA] (PMID 18384088)
- Acetylcysteine inhibits the reaction [shogaol results in increased expression of DDIT3 protein] (PMID 18384088)
- Acetylcysteine inhibits the reaction [sodium arsenite results in increased expression of DDIT3 protein] (PMID 32506763)
- Acetylcysteine inhibits the reaction [tanshinone results in increased expression of DDIT3 protein] (PMID 26203587)
- Acetylcysteine inhibits the reaction [tert-Butylhydroperoxide results in increased expression of DDIT3 protein] (PMID 24394546)
- Acetylcysteine inhibits the reaction [Tobacco Smoke Pollution analog results in increased expression of DDIT3 protein] (PMID 25568320)
- Acetylcysteine inhibits the reaction [tris(1,3-dichloro-2-propyl)phosphate results in increased expression of DDIT3 protein] (PMID 27816613)
- Acetylcysteine inhibits the reaction [Ursolic Acid results in increased expression of DDIT3 protein] (PMID 24802810)
- Acetylcysteine inhibits the reaction [withaferin A results in increased expression of DDIT3 protein] (PMID 21266191)
- Acetylcysteine promotes the reaction [4-phenylbutyric acid inhibits the reaction [tris(1,3-dichloro-2-propyl)phosphate results in increased expression of DDIT3 protein]] (PMID 27816613)
- [ginsenoside Rg3 co-treated with Acetylcysteine] inhibits the reaction [Glucose results in increased expression of DDIT3 protein] (PMID 39579577)
- Acetylcysteine inhibits the reaction [withaferin A results in increased expression of DDIT4 protein] (PMID 21266191)
- Acetylcysteine inhibits the reaction [Valproic Acid results in increased expression of DGAT2 mRNA] (PMID 33007364)
- Acetylcysteine inhibits the reaction [Valproic Acid results in increased expression of DGAT2 protein] (PMID 33007364)
- Acetylcysteine inhibits the reaction [4-(N-methyl-N-nitrosamino)-1-(3-pyridyl)-1-butanone results in increased expression of DKK1 mRNA] (PMID 28321046)
- Acetylcysteine inhibits the reaction [Particulate Matter results in decreased expression of DLG4 mRNA] (PMID 28153600)
- Acetylcysteine inhibits the reaction [Particulate Matter results in decreased expression of DLG4 protein] (PMID 27624276)
- Acetylcysteine inhibits the reaction [elesclomol results in increased expression of DNAJB1 mRNA] (PMID 18723479)
- Acetylcysteine inhibits the reaction [elesclomol results in increased expression of DNAJB4 mRNA] (PMID 18723479)
- Acetylcysteine inhibits the reaction [Polystyrenes analog results in increased expression of and results in increased phosphorylation of DNM1L protein] (PMID 37084995)
- [Acetylcysteine co-treated with Hydrogen Peroxide] results in increased expression of DNMT1 mRNA (PMID 29854080)
- [Acetylcysteine co-treated with Hydrogen Peroxide] results in increased methylation of DNMT1 promoter (PMID 29854080)
- Acetylcysteine inhibits the reaction [sodium arsenite results in increased expression of DNMT1 mRNA] (PMID 31150806)
- Acetylcysteine inhibits the reaction [sodium arsenite results in increased expression of DNMT1 protein] (PMID 31150806)
- Acetylcysteine inhibits the reaction [[Vehicle Emissions results in increased abundance of Particulate Matter] which results in decreased expression of DNMT1 protein] (PMID 31551408)
- Acetylcysteine inhibits the reaction [Particulate Matter results in increased expression of DNMT3B protein] (PMID 26942697)
- Acetylcysteine inhibits the reaction [[Vehicle Emissions results in increased abundance of Particulate Matter] which results in decreased expression of DNMT3B protein] (PMID 31551408)
- Acetylcysteine inhibits the reaction [beta-hydroxyisovalerylshikonin results in decreased phosphorylation of and results in decreased activity of DUT protein] (PMID 18078828)
